yohimbine
Type: chemical
Organism: Homo sapiens
Identifier: CHEBI:10093

Targets:
1. yohimbine (chemical) down-regulates the activity of HTR2B by chemical inhibition. PMID 9459568